EC 2.3.3.7: 3-ethylmalate synthase

Other names: 2-ethyl-3-hydroxybutanedioate synthase; 3-ethylmalate glyoxylate-lyase (CoA-butanoylating)
Class: Transferases (EC 2.-.-.-) > Acyltransferases (EC 2.3.-.-) > Acyl groups converted into alkyl groups on transfer (EC 2.3.3.-)
Reaction catalysed:
- butanoyl-CoA + glyoxylate + H2O = 3-ethylmalate + CoA + H(+)
Rhea reactions: butanoyl-CoA + glyoxylate + H2O = 3-ethylmalate + CoA + H(+) (RHEA:10500)
Comments:
- Formerly EC 4.1.3.10.
